Type: synthetic organic

Targets:
- glycogen synthase kinase 3 alpha [GSK3A] (inhibitor, inhibition; pKi 8.2; human; PMID 23410232)
- glycogen synthase kinase 3 beta [GSK3B] (inhibitor, inhibition; pKi 7.5; human; PMID 23410232)

Ligand: AZD1080